Pentose Phosphate Pathway in Escherichia coli str. K-12 substr. MG1655
Subsystem of iJR904, a genome-scale metabolic model of Escherichia coli str. K-12 substr. MG1655. It holds 10 reactions and 12 genes.

1. Glucose 6-phosphate dehydrogenase (G6PDH2r), EC 1.1.1.363, 1.1.1.49
   D-Glucose 6-phosphate + Nicotinamide adenine dinucleotide phosphate ⇌ 6-phospho-D-glucono-1,5-lactone + H+ + Nicotinamide adenine dinucleotide phosphate - reduced  (cytosol)
   Genes: zwf [b1852]
   Rhea 15842, 15843; KEGG R00835; MetaNetX MNXR99907

2. 6-phosphogluconolactonase (PGL), EC 3.1.1.31
   6-phospho-D-glucono-1,5-lactone + H2O → 6-Phospho-D-gluconate + H+  (cytosol)
   Rhea 12559, 12556; KEGG R02035; MetaNetX MNXR102539

3. 6-phosphogluconate dehydratase (EDD), EC 4.2.1.12
   6-Phospho-D-gluconate → 2-Dehydro-3-deoxy-D-gluconate 6-phosphate + H2O  (cytosol)
   Genes: edd [b1851]
   Rhea 17280, 17278; KEGG R02036; MetaNetX MNXR97898

4. 2-dehydro-3-deoxy-phosphogluconate aldolase (EDA), EC 4.1.2.14, 4.1.2.55
   2-Dehydro-3-deoxy-D-gluconate 6-phosphate → Glyceraldehyde 3-phosphate + Pyruvate  (cytosol)
   Genes: eda [b1850]
   Rhea 17092, 17091; KEGG R05605; MetaNetX MNXR97897

5. Transaldolase (TALA), EC 2.2.1.2
   Glyceraldehyde 3-phosphate + Sedoheptulose 7-phosphate ⇌ D-Erythrose 4-phosphate + D-Fructose 6-phosphate  (cytosol)
   Genes: talA [b2464] or talB [b0008]
   Rhea 17056, 17055; KEGG R01827; MetaNetX MNXR104715

6. Transketolase (TKT2), EC 2.2.1.1
   D-Erythrose 4-phosphate + D-Xylulose 5-phosphate ⇌ D-Fructose 6-phosphate + Glyceraldehyde 3-phosphate  (cytosol)
   Genes: tktB [b2465] or tktA [b2935]
   Rhea 27627, 27628; KEGG R01830; MetaNetX MNXR104869

7. Transketolase (TKT1), EC 2.2.1.1
   Alpha-D-Ribose 5-phosphate + D-Xylulose 5-phosphate ⇌ Glyceraldehyde 3-phosphate + Sedoheptulose 7-phosphate  (cytosol)
   Genes: tktA [b2935] or tktB [b2465]
   MetaNetX MNXR104868

8. Phosphogluconate dehydrogenase (GND), EC 1.1.1.44, 1.1.1.351
   6-Phospho-D-gluconate + Nicotinamide adenine dinucleotide phosphate → CO2 + Nicotinamide adenine dinucleotide phosphate - reduced + D-Ribulose 5-phosphate  (cytosol)
   Genes: gnd [b2029]
   Rhea 10116, 10117; KEGG R01528; MetaNetX MNXR100389

9. Ribulose 5-phosphate 3-epimerase (RPE), EC 5.1.3.1
   D-Ribulose 5-phosphate ⇌ D-Xylulose 5-phosphate  (cytosol)
   Genes: rpe [b3386] or sgcE [b4301]
   Rhea 13677, 13680; KEGG R01529; MetaNetX MNXR104083

10. Ribose-5-phosphate isomerase (RPI), EC 5.3.1.6
   Alpha-D-Ribose 5-phosphate ⇌ D-Ribulose 5-phosphate  (cytosol)
   Genes: rpiA [b2914] or rpiB [b4090]
   MetaNetX MNXR104084

Genes: edd, eda, zwf, gnd, talA, talB, rpe, sgcE, tktA, tktB, rpiA, rpiB